Kinetic measurements of one enzymatic reaction
Pseudomonas putida: 1-aminocyclopropane-1-carboxylate deaminase (EC 3.5.99.7), acdS (Q5PWZ8). Source: Expression and characterization of 1-aminocyclopropane-1-carboxylate deaminase from the rhizobacterium Pseudomonas putida UW4: a key enzyme in bacterial plant growth promotion (PMID 15588698).
  forward direction; rate law Michaelis-Menten; recombinant; pH 8, 22 °C; concentration(unknown compound) 1e-06 M, kcat/Km(1-Aminocyclopropane-1-carboxylate) 716 M^-1 s^-1, kcat 2.433 ± 0.08333 s^-1, concentration(1-Aminocyclopropane-1-carboxylate) 0.0005 to 0.04 M, Km(1-Aminocyclopropane-1-carboxylate) 0.0034 ± 0.0002 M

Reaction: H2O + 1-Aminocyclopropane-1-carboxylate <-> NH3 + 2-Oxobutyrate (SABIO-RK)